Relations of Homo sapiens KCNMB2-AS1 in Comparative Toxicogenomics Database, through Pathway Commons

KCNMB2-AS1 is affected by propofol [PMID 35238236].